TOPORS (Homo sapiens): relations recorded in Comparative Toxicogenomics Database

TOPORS is affected by FR900359 [PMID 37730182]; Resveratrol [PMID 23557933]; acrylamide [PMID 32763439]; all-trans-retinoic acid [PMID 33167477]; caffeine [PMID 35688186]; cisplatin [PMID 27594783]; coumarin [PMID 35688186]; dicrotophos [PMID 28302478]; ethyl methanesulfonate [PMID 23649840]; irinotecan [PMID 15956246]; methyl methanesulfonate [PMID 23649840]; rotenone [PMID 33512557]; silicon dioxide [PMID 34973136]; sunitinib [PMID 31533062]; urethane [PMID 28818685]; valproic acid [PMID 20546886, 23179753, 27188386].